# Hepeviridae capsid protein
KEGG ortholog K27800
Symbol: HEVgp10

Pathways:
  Virion - Hepatitis viruses (map03272)
